Type: synthetic organic

Targets:
1. P2X1 [P2RX1] (antagonist; pIC50 7.7; human; PMID 10963748)
2. P2X1 [P2RX1] (antagonist; pIC50 7.3; human; PMID 10650169)

Ligand: NF279